MNXR188069: reaction in the MetaNetX namespace

Reaction: 6alpha-hydroxytyphasterol + Reduced flavin + O2 = typhasterol + Flavin + 2 H2O
Not balanced or not checked.
Compounds:
- 6alpha-hydroxytyphasterol (MNXM147865; chebi:188495), C28H50O4, charge 0, SMILES CC(C)[C@H](C)[C@@H](O)[C@H](O)[C@@H](C)[C@H]1CC[C@H]2[C@@H]3C[C@H](O)[C@H]4C[C@H](O)CC[C@]4(C)[C@H]3CC[C@]12C
- Reduced flavin (MNXM728242; seedM:cpd21035), C12H11N4O2*, charge 0, SMILES [*]N1C2=CC(C)=C(C)C=C2NC2C(=O)NC(=O)N=C21
- O2 (MNXM735438; chebi:15379), O2, charge 0, SMILES O=O
- typhasterol (MNXM479117; chebi:27173), C28H48O4, charge 0, SMILES CC(C)[C@H](C)[C@@H](O)[C@H](O)[C@@H](C)[C@H]1CC[C@H]2[C@@H]3CC(=O)[C@H]4C[C@H](O)CC[C@]4(C)[C@H]3CC[C@]12C
- Flavin (MNXM729101; seedM:cpd11630), C12H9N4O2*, charge 0, SMILES [*]N1C2=CC(C)=C(C)C=C2N=C2C(=O)NC(=O)N=C21
- H2O (WATER; mnx:WATER), H2O, charge 0, SMILES [H]O[H]

The same reaction in each source database:
- ModelSEED rxn48556: O2 + Reduced flavin + 6-hydroxytyphasterol = 2 H2O + H+ + Flavin + Typhasterol
